Ortholog: ubiquinone biosynthesis accessory factor UbiK
KEGG ortholog K09806
Symbol: ubiK

Functional classification:
  KEGG Orthology (KO) > Not Included in Pathway or Brite > Unclassified: metabolism > Cofactor metabolism

Genes in model organisms:
  Escherichia coli K-12 MG1655: ubiK
  Pseudomonas aeruginosa PAO1: PA5289

Cross-references:
  COG: COG2960

References:
  Loiseau L et al. The UbiK protein is an accessory factor necessary for bacterial ubiquinone (UQ) biosynthesis and forms a complex with the UQ biogenesis factor UbiJ. J Biol Chem 292:11937-11950 (2017) doi:10.1074/jbc.M117.789164
  Hajj Chehade M et al. A Soluble Metabolon Synthesizes the Isoprenoid Lipid Ubiquinone. Cell Chem Biol 26:482-492.e7 (2019) doi:10.1016/j.chembiol.2018.12.001
